AMP biosynthesis via de novo pathway in Rhizobium johnstonii (strain DSM 114642 / LMG 32736 / 3841) (Rhizobium leguminosarum bv. viciae)

Class: Purine metabolism

Sub-pathway: AMP from IMP
Step 1 of 2: Adenylosuccinate synthetase, gene purA (RL3768), UniProt Q1MCS2, EC 6.3.4.4
  IMP + L-aspartate + GTP = N(6)-(1,2-dicarboxyethyl)-AMP + GDP + phosphate + 2 H(+) [RHEA:15753]
  Cofactors: Mg(2+)
  Location: Cytoplasm
  Function: Plays an important role in the de novo pathway of purine nucleotide biosynthesis. Catalyzes the first committed step in the biosynthesis of AMP from IMP.
  Evidence for the pathway: by sequence model
